Candidate Homo sapiens genes, from OCR of the figure and alias matching: TNFSF11, TNFRSF11A, FZD4, NMUR1, LPAR3, LGR6, MRGPRX3, MRGPRX4, GPR151, OXER1, GPRC6A, MRGPRX1, VN1R17P, GPR166P, GRM1, GRM2, GRM3, GRM4, GRM5, GRM6, GRM7, GRM8, CASR, GABBR1, GABBR2, GPR156, GPR158, GPR179, GPRC5A, GPRC5B, GPRC5C, GPRC5D, MTG1, SUCLG2, GNB1, GNB2, GNB3, GNB4, GNB5, RGS12, PLCG1, PLCG2, ITPR1, ITPR3, NFATC1, EPHB2, MAPK1, MAPK3

Caption: The relevant signaling pathways of RGS12 in bone homeostasis. In OCs, RGS12 regulates the RANKL/Ca2+/NFAT2 signaling pathway to promote the terminal differentiation of OCs. Meanwhile, in OBs, RGS12 promotes the activity of GTPase against the Gαi subunit, enhancing the inhibition of Gαi mediated signaling and resulting in osteolytic phenotype. RGS12, regulator of G protein signaling 12; OCs, osteoclasts; RANKL, receptor activator of NF-κB ligand; NFAT2, activated T nuclear factor 2; OBs, osteoblasts. This figure was drawn using Figdraw
Paper: The role of RGS12 in tissue repair and human diseases. Min Jiang, et al. Genes Dis. 2025 Jul;12(4). PMC12017852, F3
Pathway figure: Relevant signaling pathways of RGS12 in bone homeostasis
